MNXR172646: cysteine synthase

Reaction: 3-cyano-L-alanine (MNXM1105116) + acetate (MNXM26) = cyanide (MNXM1107738) + O-acetyl-L-serine (MNXM418)
Mass and charge balanced.
Compounds:
- 3-cyano-L-alanine (MNXM1105116; chebi:77860), C4H6N2O2, charge 0, SMILES N#CC[C@H]([NH3+])C(=O)[O-]
- acetate (MNXM26; chebi:30089), C2H3O2, charge -1, SMILES CC(=O)[O-]
- cyanide (MNXM1107738; chebi:17514), CN, charge -1, SMILES [C-]#N
- O-acetyl-L-serine (MNXM418; chebi:58340), C5H9NO4, charge 0, SMILES CC(=O)OC[C@H]([NH3+])C(=O)[O-]
EC numbers: 2.5.1.47 (cysteine synthase)

The same reaction in each source database:
- SABIO-RK 14826: O-Acetyl-L-serine + Cyanide = Acetate + 3-Cyano-L-alanine
